Pathway figure: Chromatin and the Cellular Response to Particle Radiation-Induced Oxidative and Clustered DNA Damage
Paper: Chromatin and the Cellular Response to Particle Radiation-Induced Oxidative and Clustered DNA Damage. John M. Danforth, et al. Front Cell Dev Biol. 2022;10:910440. PMC9326100, F7
Automatic matches of the figure's words to Homo sapiens gene names (unchecked): LITAF, XRCC6, XRCC5, PRKDC, PARTICL, CALR, TRIM21

Caption: Schematic of DSB repair pathway choice for high-LET induced damage in the context of chromatin. In the repair of simple euchromatic DSBs NHEJ functions as the predominant repair pathway, with a portion of repair carried out by Artemis mediated NHEJ (G0/G1) or HR (S/G2). Initiation of NHEJ at sites of clustered damage is attempted, but due to the presence of short fragments which inhibit activation of DNA-PKcs, pathway choice shifts to resection mediated pathways. Hence, alternative, more error prone pathways are considered the major repair mechanism for high-LET induced clustered DSBs, but a more detailed mechanism for pathway choice in a chromatin context is still uncertain. Bolded arrows denote the ‘preferred’ pathway for repair. Detailed pathway schematics can be found in .
